G00711 + H2O <=> G10008 + N-Acetyl-D-glucosamine
KEGG reaction R10831

Equation
G00711 + H2O <=> G10008 + N-Acetyl-D-glucosamine

Compounds
H2O (C00001, H2O)
N-Acetyl-D-glucosamine (C00140, C8H15NO6)

Pathways
Glycosaminoglycan degradation (map00531)

Enzymes
beta-N-acetylhexosaminidase (EC 3.2.1.52)

Orthologs
beta-N-acetylhexosaminidase (nagZ, K01207): E. coli nagZ
